A KEGG ortholog group

Reactions catalysed
  L-Alanine + 3-Oxopropanoate <=> Pyruvate + beta-Alanine (R00907)
  L-Alanine + (S)-Methylmalonate semialdehyde <=> Pyruvate + L-3-Aminoisobutanoate (R04187)

Pathways
  Valine, leucine and isoleucine degradation (map00280)
  beta-Alanine metabolism (map00410)
  Propanoate metabolism (map00640)
  Metabolic pathways (map01100)

Functional classification
  KEGG Orthology (KO) > Brite Hierarchies > Protein families: metabolism > Amino acid related enzymes
  Enzymes > 2. Transferases > 2.6  Transferring nitrogenous groups > 2.6.1  Transaminases > 2.6.1.18  beta-alanine---pyruvate transaminase
  Amino acid related enzymes > Aminotransferase (transaminase) > Class III

Name of this ortholog: beta-alanine--pyruvate transaminase
KEGG ortholog K00822
EC: 2.6.1.18

Genes in model organisms
  Pseudomonas aeruginosa PAO1: PA0132, PA5313

Cross-references
  COG: COG0161
  GO: 0016223

References
  Yun H et al. omega-Amino acid:pyruvate transaminase from Alcaligenes denitrificans Y2k-2: a new catalyst for kinetic resolution of beta-amino acids and amines. Appl Environ Microbiol 70:2529-34 (2004) doi:10.1128/AEM.70.4.2529-2534.2004
